# Pyruvate dehydrogenase kinase, isoenzyme 4 (gene PDK4, UniProt A4D1H4, HMDBP09506, locus 7q21.3); also called SubName: Pyruvate dehydrogenase kinase, isozyme 4, isoform CRA_a, SubName: cDNA, FLJ92766, Homo sapiens pyruvate dehydrogenase kinase, isoenzyme 4 (PDK4), mRNA

Organism: Homo sapiens
Type: enzyme
General function: Involved in ATP binding
Domains: BCDHK_Adom3 (PF10436), HATPase_c (PF02518)

## Associated metabolites
Adenosine triphosphate; Phosphate; ADP

## Gene Ontology
Function: atp binding; protein kinase activity; protein histidine kinase activity; two-component sensor activity; adenyl ribonucleotide binding; adenyl nucleotide binding; purine nucleoside binding; nucleoside binding; kinase activity; transferase activity, transferring phosphorus-containing groups; transferase activity; catalytic activity; binding
Process: phosphorylation; protein amino acid phosphorylation; peptidyl-histidine phosphorylation; phosphate metabolic process; phosphorus metabolic process; signal transduction; regulation of cellular process; cellular metabolic process; regulation of biological process; biological regulation; metabolic process

## References
PMID 12690205, PMID 11181995